RPN4 regulon (part 4 of 5)
Saccharomyces cerevisiae S288c, YEASTRACT+

Systematic name: YDL020C
Product: stress-regulated transcription factor RPN4
Targets: 6216 genes: 267 with DNA binding evidence, 6208 with expression evidence, 259 with both
Sign: positive means that the factor raises the gene's expression

MRPS9, RTC2, YSW1, ARA1, TBS1, RPB5, CNS1, ICS2, UBS1, TYR1, NPL4, SEC66, UMP1, ECM31, FZO1, SMP1, MBA1, PCH2, NTC20, RPS9B, RIM2, KTR4, BEM1, COS111, LDH1,
MET8, SDS24, HPC2, PYC2, YBR220C, PCS60, YBR224W, YBR225W, SWC5, PBP2, ERT1, VVS1, GPX2, ISW1, ENP1, HIS7, SRB6, TRS20, MTC4, RCF3, RIB5, SHM1, TSC10, SLM6, EFM2,
CHK1, YBR277C, DPB3, HAB1, BSD2, VBA2, PAU24, YCL076W, VBA3, FYV5, MIC10, PEX34, PBN1, APA1, SPS22, MGR1, PDI1, YCL042W, GFD2, LSB5, HBN1, YCL023C, LEU2, NFS1, ILV6,
CWH36, YCL001W-A, YCL001W-B, YCP4, RVS161, ADP1, POL4, CWH43, YCR018C-A, MAK31, HSP30, RHB1, SNT1, ELO2, PHO87, BUD5, YCR038W-A, PER1, PWP2, TVS1, RAD18, RSA4, SOL2, ERS1, FUB1,
PAT1, TRX3, YCR085W, YCR090C, KIN82, YCR097W-A, GIT1, YCR099C, YCR101C, PAU3, YDL247W-A, AAD4, ADY3, YPD1, GYP7, SSB1, RRI1, PRR2, NOP6, UGA4, CWC2, GLE1, YCX1, TRM8, MGT1,
YDL199C, GGC1, ARF1, RBS1, PPH22, DLD2, GID12, UGA3, SFA1, CDC36, YDL162C, STE7, CMR1, CLB3, MSH5, NOP14, LDB17, COP1, YDL144C, CRD1, SCM3, RGT2, SRF1, CDC53, HNT1,
YDL124W, YDL118W, TMA17, NSE4, QRI7, PMT1, YDL094C, PMT5, SRP14, RAM1, LUC7, YDL086W, RPP1A, MRK1, AHK1, BDF2, RAD59, PSA1, SLC1, LHP1, SIT4, FAD1, MTF2, YDL038C, PUS9,
ARP2, MPS1, MRX9, RTK1, DIA3, YDL023C, GPD1, RPN4, OSH2, YDL016C, NOP1, SLX5, GRX6, PTC1, RMD1, RCR2, SNQ2, RPL4B, YDR015C, GCV1, ATG31, SES1, PST2, MRH1, LYS14,
CPP3, KRS1, ENA1, RSM10, HEM13, BAP3, HEM12, DET1, DBF4, CDC34, PST1, YOS9, TGL2, AIM7, RPS13, DOS2, IPT1, TPS2, TFB5, RRP8, VTC5, UBC13, GIS1, MSH6, YDR102C,
SPO71, TRS85, FOB1, VBA4, TRM1, KIN1, YDR124W, FIN1, YDR131C, MRX16, CCW22, YCF1, HPR1, MTQ2, DOP1, SAN1, MKC7, TAF12, YDR149C, SAC3, CDC37, HSP42, SUP35, ARG82, UBC1,
CSN9, SND1, HST4, MSS116, YDR199W, MSC2, CPP2, SPR28, YDR220C, HTB1, HTA1, PRP42, PRP28, PEX5, PAM1, RMD5, CTA1, RKM4, HSP78, YAP6, SWM1, YDR262W, AKR1, PMP3, RNH202,
RRP45, GCN2, INM2, RTT103, YDR290W, DPL1, MHR1, SUR2, BFR2, CPR5, HNT2, PFU1, PMT7, TFB1, IPK1, TIM11, UTP4, PEX3, GPI8, RQC1, MRPS28, YDR338C, YDR341C, HXT3, MRP1,
SBE2, YPQ2, TRR1, CNL1, GGA1, MOR1, YPR1, FRQ1, ATP17, LSM6, RGA2, SDH6, CIN10, RVS167, SHE9, SXM1, DIT2, DIT1, PDR15, DFM1, RRP17, YDR413C, YDR417C, HKR1, ARO80,
SNX41, RPN9, TIF35, GPI17, PPM1, UTP6, RPS18A, PPN1, NHX1, TOM1, MRPL28, STP1, RMT2, YDR467C, TRS31, YDR476C, PEX29, CWC21, VPS52, VPS72, VPS60, RIB3, IZH1, MZM1, RSM28,
PUF6, PLM2, LPP1, GIN4, SDH7, GRX2, YDR521W, AGE1, HLR1, APA2, CAB1, HSP31, FDC1, YRF1-1, YEL077C, YEL073C, HXT13, YEL068C, CAN1, NPR2, MAK10, FRD1, GLY1, YEL045C, GTA1,
YEF1, UTR2, UTR4, MTC7, MCM3, SPF1, YEL028W, GEA2, PXP1, PMP2, GCN4, MIT1, YEA4, IRC22, NOP16, FMP52, YER010C, TIR1, FAA2, GPA2, RPN3, PRO3, YAT2, GCD11, YPT31,
FIR1, ARB1, YER039C-A, ERG28, MEI4, SAP1, ISD11, PIC2, HMF1, ICL1, RGI1, RNR1, ALD5, YER076C, YER079W, DOT6, RAD51, YER097W, UBC6, RTT105, NUP157, GLE2, KAP123, BOI2, YER119C-A,
GLO3, VFA1, GLC7, YER137C, SCC4, PEA2, YER158C, BUR6, SPT2, RAD4, CCA1, ADK2, BRR2, RAD24, TMT1, BMH1, YER186C, YER189W, YRF1-2, YFL068W, YFL067W, YFL063W, COS4, SNZ3, YFL051C,
ALR2, SEC53, LAM5, FET5, YPT1, RPO41, RPL22B, RIM15, YFL032W, CAF16, BST1, BUD27, GAT1, PAU5, YFL019C, LPD1, SMX2, HSP12, YFL012W-A, IES1, VTC2, LOC1, NIC96, FAR7, CMK1,
GSY1, AIP5, IGD1, YFR018C, CSS2, ROG3, LSB3, HIS2, SMC2, PHO4, YFR035C, SAP155, KEG1, DUG1, RMD8, KGD4, YFR057W, COS12, PAU11, YGL258W-A, VEL1, RMR1, ANK1, MTO1, SEC15,
YGL230C, SAP4, SHE10, OST5, MTC3, VRG4, CLG1, YGL214W, KEX1, ARO8, MCM6, MDS3, YGL193C, COX4, TPN1, STR3, GTS1, ATG1, YGL177W, ROK1, CUP2, YGL165C, YRB30, YIP5, AIM14,
RCK1, LYS5, TIP20, YGL140C, FLC3, MRM2, ITC1, YGL132W, CEG1, CWC23, PRP43, COQ8, YGL118C, ARO5, NSA1, VPS73, RPL28, YGK1, LSG1, USE1, SRM1, VPS45, PAN2, SPC105, NBP35,
LIF1, MF(ALPHA)2, YGL088W, LCL3, MIY3, KXD1, HSF1, YGL069C, NPY1, MRH4, PYC1, SDS23, PRM8, TIF4632, RPT6, ALG13, DST1, YGL042C, HEM2, YGL039W, PNC1, HOP2, RPL24A, YGL024W, STT3,
GET1, PDR1, SCL1, LEU1, PMA1, COG7, PEX31, TFG2, PRP18, STF2, NMA2, YGR011W, MCY1, MSB2, EAT1, YGR016W, UGA1, DPC29, MTL1, THG1, YGR026W, RPS25A, POP6, CAX4, KSS1,
BUD9, NQM1, TAM41, TFC4, MCO32, YGR054W, SPR3, COX18, SPT4, YGR067C, ROM1, YGR073C, PRP38, TWF1, RPL11B, CTT1, DBF2, TPC1, ESP1, TEL2, MDR1, NOP7, SRB5, VMA21, CLD1,
YGR111W, MEP1, YGR126W, PHB1, PRE9, THI4, ECL1, GPC1, YGR164W, CLC1, PEX35, RBG2, ATF2, OKP1, RNR4, QCR9, UBR1, TYS1, TFG1, BUB1, YGR190C, HIP1, TDH3, PDX1, SNG1,
PCT1, SLI1, TOS2, HSV2, AMA1, NAS6, MIC26, SPG1, MPC3, LSC2, BRF1, SOL4, MGA1, MTM1, TNA1, APL6, HUA1, SLH1, EFG1, TAF1, RNH70, PXR1, YOR1, UPA1, ZUO1,
IMA1, YGR290W, MAL12, YGR293C, COS6, YRF1-3, YHL050C, PAU13, YHL041W, MUP3, SBP1, ECM29, WSC4, SNF6, YLF2, OTU2, ETP1, YHL005C, HSE1, OSH7, NEM1, DIA4, ARG4, DED81, RPS27B,
MYO1, RPN1, YHI9, SLT2, BRL1, PUT2, MSC7, SRB2, YHK8, FSH1, YHR049C-A, CUP1-1, RSC30, CPR2, VMA22, RPP1, PAN5, SSZ1, RRP3, SSF1, HTD2, DYS1, QNS1, PPE1, PTC7,
IRE1, LAM4, STE12, IPI1, NAM8, GAR1, AHT1, HXT1, HXT5, PAL2, BIG1, SBE22, GRE3, YPT35, EPT1, YHS7, FUR1, YHR130C, IGO2, SPL2, YHR139C-A, YHR140W, RPC10, YHR145C, MTC6,
SPO12, LIN1, REC104, KEL1, TDA11, MTG2, FMO1, ROF1, GND1, IKI1, GPI16, PTH1, NVJ1, RPN10, PPX1, RPS4B, SCH9, BAT1, IMD2, YHR218W, VTH1, IMA3, NIT1, AIM20, VPR1,
ESL1, MLP2, SLN1, NDC80, SSL2, CCT2, YIL141W, OM45, RPL16A, RRT14, STH1, AYR1, SIM1, POG1, QDR2, SDP1, PFK26, MOB1, FYV10, LYS12, YIL092W, ICE2, AVT7, RCI37, SEC28,
FIS1, EFM4, YIL059C, RGI2, VHR1, MMF1, CAP2, ULP2, SSM4, YIL025C, ATG45, VID28, BAR1, TIR3, EPS1, CFD1, SGN1, MPH1, IST3, EGH1, PRI1, MSL1, DSN1, YIR016W, YIR020W-A,
DCG1, DAL7, NRE1, IRC24, GTT1, YIR042C, YJL225C, YJL215C, PHO90, UBP12, YJL195C, CDC6, MNN5, ATG27, RPL17B, YJL175W, RFA3, ASG7, YJL169W, ERG20, TPK1, JJJ2, HSP150, YJL150W, ROQ1,
TIM17, IRC9, PHO86, ASF1, MDV1, CCT7, UTP10, PAM16, GSH1, LSB6, PHS1, RNR2, TPH3, MAD3, YJL012C-A, NOP9, CCT8, YJL007C, PRE3, SUI2, MHO1, TDH2, CAL4, GPI14, ILV3,
YJR018W, REC107, RBH2, MLO127, URB2, NUP85, VPS55, YJR056C, PTK2, CBF1, MNN14, NTA1, RPA12, CCT5, YAE1, MIR1, YJR079W, ACF4, GRR1, JSN1, BUD4, AIM25, VPS25, LIH1, YMR1,
NNF1, YJR114W, ATP2, NMD5, MET5, HIR3, YJR142W, DAN1, YJR157W, SOR1, PAU16, SRY1, URA1, TRP3, STE6, ADD66, PEX1, MST1, DPH2, CNB1, HYM1, PXA2, LOT5, PRS1, YKL177W,
MRPL38, KKQ8, YKL165C-A, MCD4, PIR1, PIR3, KDX1, APE2, NNR2, MCR1, SDH1, MRP8, CTK1, APL2, RMA1, YPK1, RRN3, SSH4, SBA1, PRR1, APN1, RAD27, ABF1, YKL111C, GFA1,
APE1, CWP1, YJU3, MBR1, BUD2, YKL083W, PSG1, MUD2, STB6, YKL070W, YET1, MDM35, ASK1, SFK1, DCW1, SPC42, NFU1, YKL033W-A, YKL030W, MAE1, TCD2, URA6, SWD2, PUT3, CCE1,
UFD4, MRT4, CAP1, SFT1, RPL14A, AUR1, MRP17, MEH1, YKR012C, YPT52, HEL1, ALY1, NTR2, DBP7, YKR032W, CAF4, KAE1, YKR041W, UTH1, SHB17, UIP5, YKR047W, NAP1, FMP46, MRS4,
TRM2, KTR2, TFA2, LAS1, GPT2, YKR070W, MSA2, NUP133, OMA1, BAS1, FLO10, GEX2, YLL066C, AYT1, MMP1, GTT2, YLL053C, AQY2, COF1, RIX7, IRC19, YLL032C, GPI13, ISA1, POM33,
YLL020C, KNS1, COX17, MMM1, DNM1, SSL1, PAM18, LOT6, IZH3, AAT2, YLR031W, RAD5, MLH2, TRX1, PDC1, STU2, YLR046C, IES3, ERG3, SHM2, BMT6, RGR1, LAM6, FMP25, SIC1,
GAL2, SRL2, ALT1, GIS3, IOC2, KIN2, HRT3, CHA4, ICT1, MIM2, ERG27, SEN2, REA1, REX3, AHP1, MSL5, SRN2, YPS3, YLR122C, YLR124W, YLR126C, DPH6, RMP1, GID11, STM1,
ACS2, ASP3-1, YLR162W, PUS5, UPS2, DPH5, CBF5, YLR179C, TOS4, YLR184W, ATG26, NMT1, PWP1, PBA1, YKE2, MSS51, HRD3, CLB4, TUB4, FRE1, CPR6, COA4, UTP13, YLR225C, ADY4,
YLR230W, GPN3, HAP1, TMA7, RPS28B, PDR8, BOP2, SEC22, DCS1, YCS4, YLR278C, YLR282C, PUT7, ECI1, MEC3, SEC72, GSP1, YLR294C, CDA2, CDC25, ATG39, MRPL15, YLR317W, BUD6, NMA1,
CHS5, JIP3, SPO77, YLR345W, DIC1, ATG33, RSC2, VPS38, DCR2, YLR374C, YLR379W, VAC14, REH1, BDF1, YLR400W, DUS3, DUS4, CTR3, INA1, VPS36, CDC73, DCK1, ATG17, ECM7, YLR444C,
GMC2, SST2, YLR460C, PAU4, YLR463C, YLR465C, YRF1-4, YRF1-5, PGA3, TUB3, YML122C, GTR1, ATR1, DAT1, CTK3, YML099W-A, TAF13, YML096W, YML094C-A, PRE8, AIM33, TUB1, DUS1, CPR3, BET5,
WAR1, ITT1, ERV41, SMA2, SML1, CYB2, YML053C, SUR7, RSE1, CAT2, YMD8, CGI121, AMD1, RAD52, TSA1, RPS18B, YML018C, RAD33, SPT5, YML009C-A, YML003W, YPT7, MIX17, PLB2, STB4,
TAP42, YMR031W-A, RCH1, CCS1, ARG80, ERB1, FAR3, STV1, YMR057C, FET3, RNA14, RIM9, NAT4, MOT3, RCO1, ISF1, SEG1, SNO1, MTG1, ATP25, MUB1, LAF1, HFD1, FOL3, SPC24,
ASI1, EPO1, STO1, POM152, RIM11, SIP5, RPL13B, LDO45, YIM1, RIM13, MRPS8, CVM1, EAR1, DDR48, PAI3, YMR187C, GCV2, SGS1, SPG5, GYL1, RPL36A, YMR194C-A, ICY1, CLN1, ERG2,
PFK2, YMR206W, TRS130, FSH2, PEP5, FUS2, RNH1, FAA4, RKR1, GAD1, MLO1, YMR254C, TPS3, PRP24, BUL1, GOT1, YMR294W-A, LIP1, ADE4, UBP15, YMR315W, FET4, YNL338W, YNL337W, SNO2,
SNZ2, THI12, MDJ2, EGT2, YNL319W, PHA2, EMW1, RFA2, KRI1, MRPS18, BXI1, MSB3, RFC3, MRPL10, BOR1, GOR1, TOF1, LYP1, PIK1, POL2, ORC5, ATX1, NRD1, SUI1, NAR1,
YTP1, BNI4, PDR16, ALG9, MGS1, RAP1, PEX17, MER1, YNL208W, RTT106, YNL203C, CHS1, UBP10, MRPL19, YNL184C, NPR1, TDA7, NOP13, APC1, PSD1, FMP41, RPL42A, YGP1, NSG2, YNL140C,
NAM9, FPR1, YNL134C, NRK1, TEP1, FAR11, ESBP6, NAF1, NCS2, DMA2, YNL115C, RPC19, DBP2, YAF9, INP52, LEU4, PHO23, RPS7B, APP1, NST1, TCB2, PMS1, TPM1, MLF3, LAT1,
RPL16B, ARP5, OCA2, COX5A, LAP2, YIP3, YNL040W, NCE103, HHT2, YNL028W, FAP1, ARK1, YNL018C, PUB1, PBI2, SPO1, PYP1, ASI3, SIS1, LST8, MRP7, CIT1, YNR001W-A, ATO2, YNR005C,
VPS27, ATG3, CSE2, URK1, PHO91, MPP6, ALG12, SSK2, PPG1, HUB1, EGO4, DBP6, ZRG17, AGA1, ESF2, HOL1, BIO3, PUL4, YNR066C, DSE4, BSC5, AIF1, AAD15, BDS1, YOL162W,
PAU20, YOL159C-A, HPF1, ZPS1, GRE2, YOL150C, DCP1, PSF3, RTC1, YOL134C, HRT1, ALR1, MDH2, SMF1, PAP2, SKM1, ZEO1, INO4, YOL106W, WSC3, YOL099C, SDD3, HMI1, MPD2, MHF1,
PHM7, BRX1, INP54, MET22, CRT10, PRS5, GPD2, PSH1, DDR2, SPE2, RRT8, LDS2, PSK2, NGL1, RPP2A, YOL037C, OPI10, ESC8, CMK2, PLB3, PHO80, YSP3, SGT2, SLG1, YOR008W-B,
YOR015W, ROD1, SFM1, CIN5, CYC2, HIR2, CKB2, YOR041C, IRC23, DBP5, STD1, TMC1, YOR055W, NOB1, SGT1, ASE1, CKA2, MSA1, ALG8, VPS5, VAM10, NRT1, YOR072W, UFE1, DIA2,
TCB1, YVC1, RPS7A, NUP1, RAS1, OST2, PIN2, YOR105W, LEU9, INP53, TFC7, CIM1, RTC5, YOR121C, PFY1, LEO1, ADE2, ELG1, YOR146W, MDM32, MRPL23, RPB2, ATG40, PUP1, SME1,
MTR10, YRR1, YRM1, DCS2, HEM15, GSP2, IES4, THI72, SLK19, MCA1, YOR200W, HIS3, RET1, STE4, SPR2, AIM41, STE13, RCN2, ODC2, RPB8, ISU2, HER1, WTM2, WTM1, RPL33B,
IRC13, DFR1, YOR238W, ABP140, ENV9, CLP1, TMA16, CDC31, FSF1, MOD5, YOR277C, FSH3, RRP36, SNF2, YOR296W, MBF1, RRG7, MCH5, SLY41, SPS4, LDB19, YOR325W, SNC2, PDR10, SCD5,
MRS2, RPA190, YOR342C, CIN1, MEK1, TFB6, SOG2, GDS1, CIR2, PRE10, PIP2, SCP1, RAD17, RPS12, ALD4, FIT2, FIT3, YOR387C, YOR389W, YOR392W, YPL277C, ATP15, KAR9, DIP5, YPL264C,
KEL3, YAH1, ATG41, RPL36B, GAL4, SRP68, HSP82, SUI3, USV1, ALG5, FLC1, RPL1A, SAR1, CBP3, THI6, PUS1, NIP7, TYW1, TPK2, ETL1, YPL197C, OXR1, APL5, UIP4, YPL185W,
CBC2, SPT14, COX10, OYE3, MRX4, ATG29, AIM44, PEP4, RRD2, NOP53, POC4, YPL142C, MKK2, UME1, GIP3, RPL5, TAF14, HHO1, SPC29, TFB2, MRP51, YPL113C, ELP4, ATG21, PNG1,
NOG1, SSU1, GLR1, RPS6A, YPL088W, GCR1, YTA6, UBP16, YPL071C, TIM50, MFM1, KTR6, ARL3, ISM1, YFS1, TRM44, RMI1, ECM23, ULP1, IRC15, RET3, ULA1, YPR003C, REC8, YPR015C,
MCM4, YME1, YPR027C, YOP1, CSR2, GLN1, VMA13, TIP41, RPL43A, TAH18, ATG11, SMK1, SEC8, YPR059C, YPR063C, SPE3, MED1, LTP1, YPR077C, TEF1, VPS69, YPR089W, YPR092W, ASR1, SYT1,
YPR096C, FHL1, YTH1, MRD1, PIS1, ALE2, RGC1, ANT1, RPS23B, SPN1, TOM5, MSS18, TAZ1, YPR142C, YPR146C, URN1, MAY24, PIN3, KRE6, GPH1, MRP2, MET16, NUT2, BSP1, PRP4,
DPM1, GDB1, AQY1, YPR196W, ARR2, Q0010, AI2, ATP6, COB, BI2, Q0143, Q0144, Q0297, BDH1, GPB2, PEX22, OAF1, AIM2, CLN3, CDC19, RBG1, MTW1, FUN19, SNC1, MYO4,
SAW1, MAK16, FUN30, NTG1, DEP1, CYS3, MDM10, SSA1, VPS8, TFC3, NUP60, RFA1, PAU7, UIP3, DFP2, YAR030C, YAT1, YAR061W, YAR062W, YAR066W, YAR068W, PHO11, IMD1, YBL108W, SRO77,
SFT2, ECM21, YBL094C, ROX3, MRP21, RPL23A, HOI1, BOI1, CDC27, NUP170, SSA3, KTI11, YBL071C, UBP13, SHP1, YBL053W, EDE1, ECM13, FUI1, PRE7, POL12, STU1, PET9, LSM2, RRN10,
PIM1, HAP3, APN2, FUS3, RRN6, SCT1, LAA2, UTP20, UGA2, DSF2, FLR1, HHF1, HHT1, GRX7, POA1, CHS3, ETR1, CDS1, RKM3, RPL4A, EDS1, CSG2, SCO1, CHS2, ATP3,
FIG1, CST26, TCM62, GIP1, REG2, YBR051W, RFS1, NRG2, TIP1, ALG14, RDH54, PFF1, SLM4, RPG1, UBC4, TEC1, RPL19A, YBR085C-A, IST2, RFC5, TOK1, GWT1, YJL086C, SCP160, NET1,
APQ13, SMC3, YJL068C, YJL067W, MPM1, LAS21, LOG1, TIM54, PEP8, MTR4, CHM7, GYP6, YJL043W, SNX4, TAD2, KAR2, HCA4, VPS53, YPL276W, FDH2, YAR009C, YCL019W, YCL074W, YCL075W, YDR098C-A,
YDR316W-A, YDR365W-A, YGR161C-D, YGR027W-B, YGR038C-A, YGR027W-A, YIL171W, YJR027W, YJR028W, YLR157C-B, LYS21, YLR157C-A, YLR410W-A, YML040W, YNL284C-A, YOL103W-B, MIP6, YOR142W-B, YPL257W-B, YPR158C-D, YBL005W-A, YBL101W-B, YDR210C-D, YDR261C-D, YHR214C-C,
YJR029W, YMR050C, YPR158W-B, YKR035C, YLL047W, YLL044W, YLR154W-A

Microarray analysis - WT vs TF Deletion (indirect evidence; Salin 2008, PMID 18627600). Strain BY4742. Condition: Grown in YPD medium at 30 ºC to and A600 of 0.5. Sodium selenite (1 mM) treatment for 60 min. Transcription factor gene deletion. Genes positively regulated (2889):
YAL065C, YAL064W-B, YBR089W, YBR090C, PHO3, PHO5, RXT2, YBR096W, VPS15, VID24, IML3, YBR113W, LYS2, YBR116C, TKL2, TEF2, CBP6, MRPL36, TPS1, VMA2, ATG14, CKS1, YBR137W, ATG42, YSW1,
ARA1, RPB5, SLI15, ICS2, AMN1, POP7, PEX32, SMY2, SWD3, YBR178W, DTR1, RPS6B, YPC1, YBR184W, PCH2, GDT1, YBR190W, RPL21A, RIM2, MED8, AIM4, MSI1, YBR197C, MCM7, YBR206W,
FTH1, ERV15, AME1, HPC2, YBP1, YBR220C, PDB1, PCS60, TDP1, YBR226C, MCX1, OM14, YBR232C, DAD3, ARC40, VHC1, ABD1, AAG1, THI2, YBR242W, ALG7, ARO4, SPO23, MRPS5, POP4,
SHG1, YBR259W, TAE1, SHM1, YPT10, MRPL37, SDH8, BIT2, HSM3, UBX7, RIF1, PPS1, PAF1, SAF1, DUG2, MRPL27, SSH1, YBR284W, APM3, SNF5, SUL1, PCA1, MAL33, MAL31, MAL32,
YBR300C, COS2, YCL076W, YCL068C, HMLALPHA2, HMLALPHA1, MRC1, KRR1, PEX34, KAR4, SPB1, LRE1, POF1, EMC1, YCL046W, GLK1, GID7, ATG22, SRO9, GFD2, GRX1, RRP7, BIK1, RNQ1, FUS1,
KCC4, YCL021W-A, DCC1, BUD3, GBP2, STP22, PGS1, YCL002C, MRPL32, CIT2, SAT4, ADY2, PGK1, YCR013C, CTO1, RBP95, MAK32, MAK31, YCR022C, YCR023C, SLM5, PMP1, YCR025C, FEN2, RPS14A,
ELO2, YCR038W-A, YCR041W, TAF2, RRT12, BUD23, ACL1, RSC6, THR4, PWP2, YIH1, TAH1, YCR064C, BUD31, HCM1, ATG15, CPR4, SSK22, PTC6, CSM1, YCR087C-A, KIN82, MSH3, YCR102C, ADH7,
AAD3, COS7, HXT15, THI13, YDL240C-A, LRG1, AIM6, BRE4, PTP1, YDL228C, HO, SHS1, WHI4, HBT1, SHR3, YDL211C, NHP2, HEM3, RTN2, ACK1, TRM8, GGC1, ASF2, SEC31, RPL35A,
UFD2, VMA1, RPL41A, MRX19, INH1, AIT1, DLD1, GLT1, NRP1, FAP7, YDL159W-A, YDL158C, DMO2, CMR1, SAS10, COP1, YDL144C, BPL1, RPO21, ARF2, RPL35B, PPH21, CDC53, STF1, RPP1B,
VCX1, CDC48, SNA4, YFH1, CYK3, IWR1, YDL114W-A, YDL109C, NSE4, DUN1, GET3, RPN6, YDL094C, NUR1, NDE2, RPS16B, RPL13A, THI3, MDH3, VAM6, BRE1, YET3, YDL071C, BDF2, CBS1,
YDL068W, COX9, IDP1, PEX19, SYO1, RPS29B, TSR1, USO1, PBP4, KNH1, STP4, NPC2, MRP10, SIR2, YDL041W, YDL038C, BSC1, SLM3, YDL032W, DBP10, PRP9, MPS1, YDL026W, GPM2, ERP3,
TSC13, YDL012C, YDL011C, YDL009C, APC11, RPT2, PTC1, MCD1, NTH1, YRB1, RAD57, SOK1, YDR010C, PSF1, RAD61, RPS11A, REG1, ARO3, EHD3, ENA2, NRG1, EMC10, UBC5, MAK21, YDR061W,
LCB2, RRG1, OCA6, DOA4, SNF11, PPH3, PET100, VPS41, PDC2, AFR1, SLU7, ILT1, RLI1, DNF2, YDR094W, YDR095C, ARX1, STE5, TMS1, ARP10, TMN2, FOB1, ALT2, PDS1, YDR114C,
APC4, DPB4, KIN1, SWF1, MTC5, FIN1, YDR133C, VPS61, RGP1, DOP1, MKC7, SWI5, EKI1, NUM1, CTH1, YDR154C, RPA14, HOM2, SSY1, ACL4, SEC1, TRM82, SEC7, HMO1, RSM24,
SCC2, CDC1, ATC1, UPS3, CCT6, SLY1, NUP42, REF2, CAB5, YDR199W, SPC19, COQ4, EBS1, MSS4, GCD6, UPC2, AHA1, RAD9, GTB1, CRF1, HTB1, HTA1, SIR4, PCF11, HEM1,
LYS4, MRPL7, SEC26, AMD2, PEX5, MNN10, TRS23, VHS1, YDR248C, YDR249C, YDR250C, MET32, CTA1, YAP6, HEL2, CCC2, YDR271C, GLO2, DON1, TLD1, YDR278C, PHM6, DPP1, MGP12, NSE3,
YDR290W, HRQ1, SRP101, HDA2, SUR2, BFR2, PRO1, GPI11, RSC3, PFU1, SRB7, GIC2, SUM1, SSF2, HIM1, SWA2, DAD4, ASP1, MRPL35, PEP7, YCG1, YSP2, YDR327W, SKP1, UBX5,
GPI8, IRC3, MSN5, MRX8, HXT6, YDR344C, SVF1, YPS7, TRP4, YDR355C, EAF1, BCP1, SEM1, CDC40, ESF1, KEI1, XRS2, PHO92, BCS1, ARH1, ARO10, COI1, NKP1, ATO3, EFT2,
MUS81, SAC7, UBA2, IAT4, SPT3, RPT3, YDR396W, UTP5, HPT1, URH1, RPB7, ADE8, SIZ1, RRP17, RPL12B, RAD30, CAD1, BNA7, CYM1, YDR431W, NPL3, PPZ2, THI74, APT2, YDR442W,
SSN2, YDR444W, YDR445C, ECM11, ADA2, TSA2, GUK1, YDR455C, PFA5, TFB3, MFA1, SPP41, PKH3, UGO1, RPL27B, SNM1, DIG2, PHO8, VPS52, VPS72, SLD5, VPS3, RPL37B, SAM2, GNP1,
YDR509W, YDR514C, SLF1, EMI2, EUG1, URC2, YDR521W, AGE1, RBA50, QCR7, KRE28, STL1, PAD1, IRC4, YDR541C, PAU10, YDR543C, YEL075W-A, YEL075C, DSF1, YEL068C, YEL067C, SIT1, CIN8, PRB1,
HAT2, POL5, RPL12A, AFG1, PAU2, GLY1, IES6, YEF1, UTR2, RAD23, ANP1, BUD16, SNU13, YEL025C, RIP1, URA3, TIM9, MMS21, EAF5, PMP2, NPP2, UBC8, GLC3, YEL008W, YEA6,
YEA4, MNN1, NOP16, PMI40, NUG1, TMA20, SEC3, NTF2, PRE1, BIM1, AFG3, SPC25, ISC1, CHO1, SMB1, CHZ1, YER034W, EDC2, PHM8, KRE29, GLN3, YEN1, MXR1, SAH1, ACA1,
CAJ1, TPA1, RSM18, JHD1, HOM3, FCY2, RPL34A, PCL6, FCY21, FCY22, THO1, VHR2, ICL1, RRT13, RGI1, MOT2, ARG56, VTC1, ALD5, RPS24A, YOS1, ICP55, AIM9, SER3, UTP7,
GET2, AIM10, DOT6, TRP2, YER091C-A, TSC11, PUP3, SHC1, UBP9, PRS2, AST2, SSA4, MAM1, KAP123, SPR6, SLX8, RPL23B, SHO1, AVT6, SCS2, DSE1, RSP5, NSA2, LCP5, RPS26B,
YER135C, YER137C, YER138W-A, RTR1, EMP65, COX15, MAG1, DDI1, LSM5, YER152C, PET122, OXA1, MYG1, GCG1, CHD1, DNF1, BCK2, RAD3, ECM32, DMC1, ISC10, YER181C, FMP10, PUG1, YER188W,
YFL065C, YFL064C, DDI3, AAD16, AAD6, AGP3, AQY3, YFL051C, EMP47, RGD2, FMP32, OTU1, ACT1, TUB2, MOB2, MIL1, HAC1, EPL1, FRS2, YFL019C, GNA1, MDJ1, YFL015C, YFL012W, AUA1,
WWM1, CDC4, SEC4, SPB4, LOC1, YPI1, RPN11, SAD1, GCN20, UBP6, DCV1, FAB1, PES4, HIS2, ULI1, ECO1, CDC14, MET10, RPL2A, RPL29, YFR035C, CDC26, IRC5, ERJ5, MRX20,
CNN1, BNA6, PRE4, RET2, RPN12, HXK1, YFR054C, YFR056C, IRC7, YGL262W, YGL260W, YPS5, MNT2, ADH4, ZRT1, HXK2, RTG2, RAI1, GUS1, DOC1, YGL239C, CSE1, HAP2, ADE57, TAN1,
EMC4, EDC1, YGL217C, SKI8, YPT32, MIG2, SIP2, CHC1, POX1, YGL204C, ARO8, MCM6, EMP24, YGL199C, YIP4, DSD1, GCN1, IME4, RPS26A, YGL188C, YGL185C, MND1, YGL182C, TOS3, MPT5,
YGL176C, XRN1, HUR1, PMR1, RAD54, SUT1, YGL159W, ARI1, AMS1, PEX14, YGL152C, NUT1, INO80, ARO2, RPL9A, RRT6, ROG1, MRF1, HUL5, YGL138C, RPL1B, PCL10, ITC1, RSM23, MET13,
MON1, RPS2, NAB2, PRP43, CUE3, YGL109W, YGL108C, RMD9, YGL102C, YGK1, SEH1, TOS8, LIF1, YGL088W, SCY1, YGL081W, HNM1, RPL7A, YGL074C, AFT1, SGF73, ALG2, DUO1, PKP2, GEP7,
OLE1, ERV14, YGL052W, MST27, TIF4632, RIM8, RNA15, YGL041C, HEM2, OCH1, YGL034C, AGA2, CGR1, SCW11, CWH41, TRP5, PIB2, ALK1, GET1, CKB1, ATE1, KAP122, PUF4, ERG4, MPO1,
RPN14, CDH1, ERP6, ERG26, CUL3, ECT1, SEC9, SNU71, VMA7, YGR022C, YGR025W, MSP1, GSC2, TIM21, RPL26B, YGR035C, ACB1, ORM1, YGR039W, RME1, SCM4, YGR051C, LST7, PEF1, ADE6,
YGR064W, VHT1, GID10, ART5, ENV11, UPF3, SMD1, PAC10, YGR079W, SLX9, PIL1, UTP22, VAS1, RRP46, ASK10, PCP1, GTF1, VOA1, CLB1, CLB6, CLD1, DAM1, YGR115C, SPT6, YGR117C,
NUP57, YGR122W, YGR122C-A, VSB1, YGR127W, UTP8, SYF2, YGR130C, PEX4, CAF130, LSB1, CBF2, VPS62, BTN2, SKN1, ENP2, NAT2, CCM1, YGR151C, RSR1, CYS4, PTI1, CHO2, RTS3, TIF4631,
TRS65, PUS6, CBP4, ERG1, YGR176W, YGR182C, HGH1, CRH1, HIP1, PMT6, ELP2, YGR201C, YCH1, TDA10, MVB12, SER2, TRX2, YGR210C, ZPR1, SLI1, RSM27, GPI1, CCH1, CRM1, YGR219W,
YGR228W, SMI1, BNS1, PHO81, YHB1, YGR237C, YAP1802, YGR242W, NOP19, GCN5, PUP2, ENO1, COQ6, RAD2, BUD32, MES1, YGR265W, YGR266W, FOL2, YTA7, YGR272C, YGR273C, RTT102, CAB4, CWC22,
PXR1, BGL2, ERV29, ZUO1, BIO2, MAL13, MAL11, PAU12, YHL049C, COS8, PXP3, DFP4, ECM34, YHL042W, ARN1, EFM1, CBP2, YHL037C, VMR1, GUT1, GOS1, ECM29, OCA5, RIM101, YHL026C,
RIM4, NPR3, SPO11, DUR3, PRS3, YAP3, YHL008C, STE20, SHU1, YHL005C, MRP4, RPL14B, LEU5, TCD1, STP2, ERG11, SOD2, TDA3, RPL27A, VPS29, ARD1, SPO13, YSC84, YHR020W, ECM12,
MAS2, VMA16, DAP2, RRM3, ERC1, YHR033W, NEL1, VMA10, BCD1, NCP1, DOG1, DDE1, INM1, SMF2, COX6, CIC1, YHR054C, FYV4, PAN5, RRP4, TRM5, PCL5, ERG7, NOP10, OSH3,
NMD2, LRP1, KSP1, SAM35, STE12, RTC3, RPF1, GAR1, MSR1, HXT4, TRA1, GEP4, KIC1, TRR2, CDC12, GGA2, ERP5, UBA4, APE4, COX23, TOM71, ORC6, LSM12, NDT80, ANS1,
FUR1, YHR131C, ECM14, WSS1, YCK1, ARO9, SPS100, RPL42B, RPC10, DCD1, CRP1, IMP3, SKG6, SPO16, RTT107, LAM1, PEX18, MPC2, SOL3, PRP8, THP2, DBP8, NMD3, ATG7, SPC97,
YHR173C, ENO2, CTR2, SVP26, RGD3, SSP1, PFS1, GPI16, CTF8, MDM31, UTP9, RIX1, AIM18, SCH9, BAT1, CRG1, YHR210C, FLO5, YHR212C, YHR214W, YHR214W-A, PHO12, YHR219W, YIL177C, PAU14,
CSS1, YIL168W, SDL1, YIL165C, YIL163C, SMU2, POT1, BNR1, AIM20, COA1, GUT2, RRD1, RPL40A, ATG32, NDC80, REV7, CSM2, ASG1, TAO3, KGD1, QDR1, PRM5, HIS5, NUP159, HPM1,
SEC24, YIL108W, SLM1, SHQ1, DPH1, XBP1, YIL100W, SGA1, FMC1, RSM25, UTP25, AIM19, KTR7, SDS3, CAB2, AIR1, RPN2, SER33, SPO22, HOP1, PCI8, MAM33, RPS24B, SEC6, RNR3,
YRB2, ARC15, SNP1, YIL055C, YIL054W, GPP1, MMF1, PCL7, NEO1, SYG1, AGE2, CBR1, PKP1, APQ12, PRM2, CST6, YIL032C, EMA17, YIL028W, RPL2B, YIL014C-A, MNT3, PDR11, YIL012W, EST3,
FAA3, URM1, NAS2, YIA6, BET1, INP51, YIL001W, AIM21, DJP1, GAT4, RPR2, MET28, FLO11, YIR020C, SEC11, INA22, MND2, YVH1, DAL4, DAL2, DAL3, MGA2, LYS1, HYR1, YPS6,
PAU15, YIR042C, YIR043C, YIR044C, VTH2, IMA4, HXT9, YJL218W, REE1, IMA5, HXT8, YJL213W, OPT1, PEX2, YJL206C, RCY1, MBB1, PHO90, SOP4, RPS22A, MNN11, RPL17B, SWI3, YJL175W, KRE9,
TOH1, SET2, HAL5, HSP150, CIS3, FAR1, YJL156W-A, VPS35, INO1, DAS1, RPA34, IDS2, YAK1, YUR1, TIF2, RPS21B, LCB3, MRS3, URA2, YJL127W-A, SPT10, NIT2, ALB1, YJL120W, YJL119C,
NCA3, UTP10, YJL107C, IME2, GSM1, SAP185, RRN7, YJL022W, YJL015C, CCT3, VTC4, NOP9, SYS1, AVT1, MPP10, MRX12, POL31, SUI2, MET3, SPC1, YJR015W, ESS1, GEA1, PET191, GEF1,
VPS55, SSC1, ANB1, CYC1, ISY1, RAD7, BFA1, KCH1, HIT1, CDC8, APS2, RFC2, HAM1, LIA1, NPA3, OPI3, HOC1, TMH11, BIR1, FIP1, IME1, RPL43B, YJR096W, JJJ3, URA8,
SOD1, ADO1, ECM27, CPA2, YJR115W, STE24, DMO1, RPS5, YJR124C, ENT3, EFM3, STR2, MNS1, MCM22, TIM8, IML1, IPA1, PMT4, MGM101, RPS4A, YJR146W, HMS2, BAT2, YJR149W, DAL5,
AAD10, THI11, YJR157W, COS5, YKL225W, YKL222C, FRE2, COS9, YRA2, DOA1, UBA1, CBT1, TOR2, MNN4, YKT6, MIA40, ACP1, DPH2, MTR2, ASH1, SPE1, PRS1, COY1, LST4, ZRT3,
TPO5, SNU114, EBP2, YKL162C, KDX1, SRP102, YKL153W, YKL147C, AVT3, RPT1, RPC25, LTV1, CTK1, CMC1, YKL136W, RMA1, YKL131W, MYO3, PMU1, YPK1, DGR2, OAC1, VPH2, YKL115C, KTI12,
HAP4, SLD2, YKL106C-A, AAT1, SEG2, YPF1, UTP11, MTC2, YKL097C, YJU2, YKL091C, CUE2, MIF2, CYT2, SRX1, MDH1, HOT13, RRP14, TEF4, VMA5, DHR2, AAN1, MUD2, LHS1, OSI1,
YKL069W, NUP100, YNK1, YKL063C, MSN4, MPE1, NUP120, TMA19, DEF1, YKL053W, PTM1, RGT1, AIM26, YKL036C, TTI1, IXR1, TFA1, TCD2, GPX1, PAN3, CDC16, SPT23, RAM2, ATP7, ARC19,
LAC1, MET14, PAP1, YKR005C, MRPL13, FOX2, TOF2, PRY2, YKR018C, RQT4, DBP7, RPC37, BCH2, SAP190, SET3, GMH1, SPO14, YKR032W, CAF4, GAP1, YKR040C, SHB17, PLN1, HFL1, DYN1,
TRM2, RPS21A, GLG1, OAF3, PAM17, CCP1, MET1, YKR073C, AIM29, ECM4, TRZ1, HBS1, PRP16, TVP38, TGL4, PXL1, SRL3, SRP40, RPL40B, MLP1, ESL2, PCK1, UBP11, SKG1, SIR1,
FLO10, GEX2, PAU18, YLL059C, HSU1, YLL056C, YLL054C, YLL053C, FRE6, LDB18, RNP1, RPL8B, VPS13, YLL037W, PRP19, GRC3, RRT7, FRA1, TPO1, HSP104, HIF1, SPA2, COX19, BPT1, EMC6,
PUF3, YEH1, PSR1, DRS1, SFI1, RTT109, YLR001C, NOC3, CMS1, SSL1, NSE1, RLP24, TEN1, MEU1, POM34, PSR2, IRC25, UBR2, SED5, RPL15A, RAD5, SMF3, YLR036C, COX12, FRE8,
RPS0B, MLO50, EMA19, FCF2, IES3, NRS1, OSW2, MNL2, SHM2, REX2, RPL22A, BUD28, BMT6, SND2, SPC3, PET309, FYV7, RGR1, RFU1, BUD20, YLR076C, EMP46, EMP70, RAX2, SMC4,
GAA1, GEP5, SUL2, NYV1, APC9, LCL2, YLR108C, CCW12, YLR111W, HOG1, AVL9, CFT2, SRN2, YPS3, DCN1, DIP2, ZRT2, ACE2, CKI1, RKM5, NHA1, SLS1, YLR140W, PUT1, ACF2,
RMP1, YLR149C-A, STM1, YLR152C, RNH203, YLR156W, ASP3-2, ASP3-3, ASP3-4, YLR161W, MAS1, SHH4, PUS5, RPS31, YLR169W, DPH5, IDP2, RFX1, YLR177W, TFS1, SAM1, VTA1, SWI6, EMG1, SKG3,
MDL1, MMR1, PEX13, HCR1, UPS1, NCW2, PWP1, YLR198C, YKE2, COQ9, QRI5, HMX1, ENT2, HRD3, SEC13, PNP1, CLB4, ATG38, TUB4, CRR1, CDC123, YLR217W, CCC1, RSA3, IFH1,
ECM22, CDC42, BNA5, EST1, TOP3, YLR235C, THI7, FAR10, VPS34, CDD1, IRC20, RCK2, YEF3, SSP120, SYM1, YLR255C, GSY2, LCB5, VPS63, RED1, NEJ1, YLR269C, MCM5, YLR279W, RSO55,
CTS1, RPS30A, MEC3, ATP14, YLR297W, YHC1, ECM38, EXG1, HRI1, MET17, ACO1, STT4, IMH1, CDC25, YLR311C, SPH1, CDC3, NKP2, TAD3, MMS22, SFH1, VPS65, CWC24, PEX30, RPL38,
YLR326W, CHS5, JIP3, RPS25B, YLR334C, NUP2, YLR339C, RPP0, GAS2, CIS1, KAP95, YLR349W, LUG1, ADE13, STE11, YLR363W-A, GRX8, YLR365W, YLR366W, SSQ1, ARC18, ROM2, ELO3, PSY3, NAM2,
SMC6, IKI3, SWC7, VAC14, STE23, CCW14, ART10, ATP10, CST9, VPS33, AFG2, SKI2, BDF1, SFP1, GAG1, BLS1, UTP21, PUN1, YLR415C, URA4, SPP382, TUS1, TDA5, ATG23, TSR2,
ECM30, DIF1, CAR2, LSM3, MRPL4, RPS1A, SIR3, ECM7, FPR4, HMG2, LEU3, RIF2, FMP27, PDP3, YLR456W, YLR462W, YLR464W, YML133C, COS3, YML131W, ERO1, COX14, MSC1, RSC9, ERG13,
PHO84, NDI1, NGL3, YML116W-A, TAF8, BUL2, COQ5, ZDS2, URA5, MDM1, NUP188, CUE4, TSL1, ARG81, TAF13, YML096W, UTP14, RPM2, YML090W, UFO1, ALO1, YML084W, YML083C, YML082W, TDA9,
CPR3, HMG1, FPR3, RPL6A, TCB3, DAK1, POB3, ERV41, ORC1, TEM1, MFT1, OGG1, CMP2, YML047W-A, RRN11, VPS71, NDC1, YOX1, RPS18B, APT1, CVM2, YML018C, PSP2, TAF11, TRM9,
YML012C-A, ERV25, SPT5, YML009W-B, YML009C-A, MIN4, TRM12, CDC5, MVP1, ANY1, HXT2, CLU1, SEC59, BUD22, STB4, MSS1, CSI1, PEX12, FAR8, RSF1, EIS1, HOF1, ARP9, IMP2, SUB1,
ARA2, NUP116, YMR052C-A, STB2, AAC1, SAM37, ARG7, KAR5, UBX4, AVO2, TVP18, ABF2, YMR075C-A, PDS5, VPS20, NAM7, ADH3, PDL32, YTA12, YMR090W, NPL6, UTP15, CTF13, SNZ1, SRT1,
YMR103C, PGM2, MYO5, MED11, ASC1, SHH3, YMR119W-A, NCW1, PKR1, DLT1, SAS2, ECM16, RRB1, REC114, ERG29, NDE1, LDO16, IMP1, NUP53, AIM36, YMR158C-A, CVM1, HLJ1, MSS11, PAH1,
MME1, MLH1, YMR173W-A, SIP18, ECM5, MMT1, FPY1, CTL1, HSC82, GYL1, ICY1, YMR196W, VTI1, CLN1, RAD14, TOM40, INP1, PFK2, YMR209C, MGL2, DML1, CEF1, GAS3, SKY1, GUA1,
TRS130, ESC1, MRE11, MRPL44, ORA1, TAF7, MTF1, RPS10B, BCH1, RPL20A, RKR1, GTO3, HOR7, GFD1, COX7, ROY1, YMR262W, CUE1, YMR265C, PPA2, RRN9, URA10, ZDS1, RCE1, DSK2,
FCP1, PRM15, ATR2, AEP2, YKU70, MRPL33, ABZ2, HAS1, TDA1, JNM1, LCB1, PRC1, YMR304C-A, UPA2, ELP6, PRE5, DIA1, YMR316C-B, YMR317W, ADH6, ERR3, YRF1-6, YNL338W, AAD14, RPD3,
PEX6, EGT2, PFA3, YNL324W, LEM3, ABH1, PFS2, EMW1, SKP2, ZIM17, KRI1, MCK1, YPT11, RPS19B, TOS6, TRF5, CLA4, MON2, YNL296W, MRX6, RIM21, PUS4, PCL1, CAF40, SEC21,
CUS2, WSC2, HCH1, ERG24, PRM1, CAF120, MET2, YNL276C, SEC2, BNI1, BSC4, IST1, YIF1, DSL1, FOL1, GIS2, TEX1, MRPL17, RAD50, RPA49, CRS1, VPS75, CWC25, SLA2, ATG2,
ZWF1, LAP3, YNL235C, YNL234W, CSL4, ELA1, YNL228W, JJJ1, ATG4, SSU72, POP1, MGS1, PPN2, IES2, RRG9, SSB2, RIO2, RTT106, SPS18, SPS19, NNR1, YNL198C, WHI3, SLZ1, YNL195C,
YNL194C, YNL193W, DUG3, YNL190W, SRP1, SWT21, PBR1, RHO5, MRPL22, MDG1, PSD1, SKO1, BNI5, YNL165W, IBD2, RPL42A, IGO1, CUZ1, RPC31, YNL150W, PGA2, MFA2, YNL143C, MEP2, NAM9,
KRE33, TOM22, CPT1, NMA111, YNL114C, DBP2, CYB5, NOP15, YNL105W, POL1, AVT4, YNL095C, YPT53, YNL092W, SAL1, SWS2, IMP4, MSK1, RPL9B, SUN4, MTQ1, GCD10, NOP2, ARP5, YNL058C,
YNL057W, OCA2, POR1, VAC7, MSG5, COX5A, SLM2, YNL046W, YNL043C, BOP3, COG6, BDP1, GPI15, IDH1, BCL1, SIW14, HHF2, KTR5, YNL028W, SAM50, RCM1, YNL011C, HRB1, RLP7, DOM34,
RPC34, YNR014W, SMM1, ACC1, TIM23, RCF2, MRPL50, YNR025C, SEC12, CPR8, SSK2, PPG1, SOL1, EGO4, RSM19, COQ2, MVD1, TRM112, FPK1, POP2, NOG2, BIO4, MNT4, FRE4, YNR064C,
YNR065C, YNR066C, DSE4, YNR068C, PDR18, MAN2, COS10, YOL166C, CSS3, ENB1, IMA2, YOL153C, PEX11, PSF3, CTR9, NOP8, RRP40, PPM2, ARG8, CDC33, PFK27, GAS4, YOL131W, YGK3, TRM11,
HRP1, RPS19A, MCH4, RRI2, PAP2, PTH4, SKM1, MDY2, TPT1, IZH4, PKH2, WRS1, COQ3, TRM10, SPO21, DUF1, ADH1, YOL085C, ATG34, IRA2, REX4, YOL079W, ATP19, YOL075C, SDH5,
HST1, RTG1, MAM3, ARG1, GPM3, THI20, GAL11, YOL050C, GSH2, YOL046C, PSK2, PEX15, NTG2, NGL1, NOP12, PRE6, YOL036W, SMC5, SIL1, LAG2, IFM1, TSR4, DIS3, TOS7, TLG2,
IRC10, YOL013W-A, HRD1, HTZ1, RCL1, COQ10, CSI2, TOP1, RPB11, IZH2, PHO80, RRP6, ALG6, UTP23, TSR3, AUS1, YOR013W, ERP4, PET127, HSP10, DDL1, AHC1, YOR024W, HST3, STI1,
YOR029W, HMS1, EXO1, AKR2, PEP12, CKB2, GLO4, YOR041C, CUE5, WHI2, TOM6, RAT1, ETT1, VHS3, LPL1, SLD7, YOR062C, CYT1, MSA1, GYP1, CDC21, RTS2, BUD21, YOR082C, PTC5,
ARF3, RKI1, KTR1, CRC1, PIN2, VAM3, RGS2, TFC7, CEX1, AZF1, TRS33, RPT5, GCY1, UBP2, CAT5, AFI1, ORT1, YOR131C, EFT1, IRC14, IDH2, SIA1, RUP1, SFL1, THI80,
ELG1, PNO1, SPP2, PDR5, ISN1, NFI1, PNS1, DDP1, SEY1, RPS28A, GLN4, YOR169C, YOR170W, YRM1, MED4, ALE1, RPS30B, FYV12, SER1, YOR186W, MSB1, SPR1, ULS1, PEX27, TOA1,
BFR1, YOR203W, GEP3, NOC2, NPT1, MGM1, YOR218C, MCT1, YOR225W, KIN4, RPL33B, SSP2, PUS7, APC5, TUM1, TMA16, SEC63, OSW1, HNT3, RPT4, DSE3, RBL2, PNT1, YOR268C, PAC1,
FSF1, YTM1, TPO4, MOD5, CAF20, HEM4, RFM1, YOR282W, RDL1, RDL2, MPD1, YOR289W, YOR292C, RPS10A, RRS1, TIM18, BUD7, YOR300W, YOR302W, CPA1, ISW2, BIL1, SLY41, NOP58, DGK1,
RPL20B, SFG1, COT1, FAA1, GNT1, LDB19, PRO2, FRT1, MRS2, KRE5, TEA1, UBC11, RPA43, YOR343C, YOR345C, PUT4, CIN1, MNE1, MSC6, HAP5, VTS1, YOR365C, NUD1, GDH1, YOR376W,
ATF1, FRE5, YOR385W, PHR1, YOR387C, FDH1, YOR389W, HSP33, ERR1, PAU21, PAU22, HSP32, FEX2, SAM3, ATP15, PLC1, DIM1, FUM1, YPL261C, CUB1, APM1, CLN2, BBP1, HFI1, VIK1,
GYP5, GAL4, YPL247C, YPL245W, HUT1, IQG1, CIN2, YPL238C, ENV7, RVB2, VMA11, SSO1, FAS2, CET1, NEW1, CHP1, MMT2, FMP40, RPL1A, PCL8, SAR1, BMS1, LEA1, NIP7, RKM1,
TYW1, AFT2, CSM4, RPL7B, APL5, RSA1, MIY2, NAB3, MF(ALPHA)1, MRN1, RTC6, RTT10, YPL182C, CTI6, PPQ1, CUP9, TRE1, NIP100, MRPL40, MEX67, MRX4, SET6, MLH3, SVS1, YPL162C,
CDC60, AIM44, PRM4, KIP2, YPL150W, PPT2, PXA1, NOP53, KES1, RPL33A, FRK1, YPL136W, ISU1, COX11, RPL5, SPO19, TBF1, NAN1, KAP120, RNY1, VPS30, DBP1, IDI1, HOS3, CAR1,
